MNXR181096: alcohol dehydrogenase [NAD(P)+]

Reaction: (2E)-geranial (MNXM1368412) + H(+) (MNXM1) + NADPH (MNXM738702) = (1S,2S,4S)-dihydrocarveol (MNXM4908) + NADP(+) (MNXM5)
Mass and charge balanced.
EC numbers: 1.1.1.71 (alcohol dehydrogenase [NAD(P)(+)])

The same reaction in each source database:
- ModelSEED rxn35760 (alcohol dehydrogenase [NAD(P)+]; ALCOHOL-DEHYDROGENASE-NADP+-RXN.c.metaexp.CPD-10026_GERANIAL_NADP_NADPH; alcohol dehydrogenase [NAD(P)]; alcohol:NAD(P)+ oxidoreductase; aldehyde reductase (NADPH/NADH); retinal reductase): NADP + (1S,2S,4S)-Dihydrocarveol = NADPH + H+ + Geranial
